1-Kestose
KEGG glycan G02515
Also called: (Fruf)2 (Glc)1

Properties:
* Mass: 504.4
* Composition: (Fruf)2 (Glc)1

Reactions:
* 2 Sucrose <=> 1-Kestose + D-Glucose (R06135, EC 2.4.1.99)

Comment:
* Same as: C03661

Cross-references:
* CCSD
* :
* 256
* 1702
* 1732
* 1890
* 4694
* 6505
* 10061
* 15511
* 16759
* 16914
* 19805
* 19867
* 19892
* 23588
* 24562
* 25379
* 25999
* 26122
* 26125
* 26858
* 26893
* 28050
* 30414
* 34266
* 36720
* 36721
* 37695
* 39209
* 39263
* 42254
* 42352
* 43050
* 46678
* 46964
* 48947
* 48958
* GlyTouCan:
* G11260CN
